Reactions with no subsystem in Escherichia coli
Subsystem of Zhuang2011 - Ecoli FBA with membrane economics (BioModels MODEL1105030000), a genome-scale metabolic model of Escherichia coli. It holds 6 reactions.

reaction | equation | compartment | EC | gene rule | PMID
Cyo | 4 H [cytoplasm] + 0.5 O2 [cytoplasm] + Ubiquinol-8 [cytoplasm] → H2O [cytoplasm] + 4 H [periplasm] + Ubiquinone-8 [cytoplasm] + 0.0657895 CMC [extracellular] | several | - | - | -
EX_glc_e: EX_glc(e) | D-Glucose + 0.0555556 CMC ⇌ | extracellular | - | - | -
Cyd_I: Cyd-I | 2 H [cytoplasm] + 0.5 O2 [cytoplasm] + Ubiquinol-8 [cytoplasm] → H2O [cytoplasm] + 2 H [periplasm] + Ubiquinone-8 [cytoplasm] + 0.042735 CMC [extracellular] | several | - | - | -
Cyd_II: Cyd-II | 0.2 H [cytoplasm] + 0.5 O2 [cytoplasm] + Ubiquinol-8 [cytoplasm] → H2O [cytoplasm] + 0.2 H [periplasm] + Ubiquinone-8 [cytoplasm] + 0.0128205 CMC [extracellular] | several | - | - | -
NDH_I: NDH-I | 5 H [cytoplasm] + Nicotinamide-adenine-dinucleotide--reduced [cytoplasm] + Ubiquinone-8 [cytoplasm] → 4 H [periplasm] + Nicotinamide-adenine-dinucleotide [cytoplasm] + Ubiquinol-8 [cytoplasm] | several | - | - | -
NDH_II: NDH-II | H + Nicotinamide-adenine-dinucleotide--reduced + Ubiquinone-8 → Nicotinamide-adenine-dinucleotide + Ubiquinol-8 | cytoplasm | - | - | -